Relations of Homo sapiens TBRG1 in Comparative Toxicogenomics Database, through Pathway Commons

TBRG1 is affected by 14-Deoxy-11,12-didehydroandrographolide [PMID 22101062]; 17beta-hydroxy-5alpha-androstan-3-one [PMID 29581250]; Copper [PMID 20971185]; FR900359 [PMID 37730182]; aflatoxin B1 [PMID 27153756]; caffeine [PMID 35688186]; carbamazepine [PMID 25979313]; cyclosporin A [PMID 20106945, 25562108]; doxorubicin [PMID 29803840]; hydralazine [PMID 17183730]; ketoconazole [PMID 36621641]; lead(0) [PMID 19921347, 28903495]; methyl methanesulfonate [PMID 23649840]; methylisothiazolinone [PMID 31629900]; methylmercury chloride [PMID 28001369]; perfluorononanoic acid [PMID 32588087]; sunitinib [PMID 31533062]; valproic acid [PMID 17183730, 23179753, 29154799]; vorinostat [PMID 27188386].